Tkt: innate immunity interactions
Curated in InnateDB. Organism: Mus musculus.

Complex of 291 interactors (physical association; G3bp1 rna, Mug1 rna, Sepsecs rna, Kif24 rna, Rtn3 rna, Tmem210 rna, Bpifb5 rna, Bcas1 rna, Mamld1 rna, 4933411K16Rik rna, Mfge8 rna, Tead3 rna, Cope rna, P4htm rna, Dnttip1 rna, Rab11fip2 rna, Dnajc10 rna, Src rna, Fbxo28 rna, Fstl4 rna, Mrpl15 rna, Zc3h10 rna, Mob3b rna, Mt4 rna, Bdkrb1 rna, Hmox1 rna, 6030452D12Rik rna, Ubr3 rna, Ikbke rna, Ctnna1 rna, Dcaf7 rna, Kndc1 rna, Camk1g rna, Dcaf5 rna, Hira rna, Ranbp2 rna, Kpnb1 rna, Mink1 rna, BC025446 rna, 1700019G17Rik rna, Ddx17 rna, Taar9 rna, Pgf rna, Mapk8ip2 rna, Rps2 rna, Slc25a4 rna, Chid1 rna, Slc25a1 rna, Pycrl rna, Tmprss3 rna, Gm6460 rna, Draxin rna, Tnxb rna, Fus rna, Rangap1 rna, Stk17b rna, Gtpbp6 rna, Fgfr4 rna, Miox rna, 2310061C15Rik rna, Tnrc6c rna, Nlrc5 rna, Epn1 rna, Dlst rna, Neu1 rna, Asb13 rna, Rere rna, Luc7l2 rna, Srsf1 rna, Ccnc rna, Ebf4 rna, Chd4 rna, Mknk2 rna, Hadh rna, Scarf2 rna, 2310036O22Rik rna, Acsf2 rna, Cxcr4 rna, Ddi2 rna, Mtch2 rna, Zfp692 rna, Ifngr2 rna, March6 rna, Rundc3a rna, Snhg3 rna, Kpna2 rna, Sox15 rna, BC005537 rna, Hdac10 rna, Pcsk7 rna, Npm3 rna, Pfkl rna, Gabarap rna, Serpina10 rna, Ddx51 rna, Sdk2 rna, Csnk1g2 rna, Pi4ka rna, Rnf115 rna, Sumo3 rna, Gnpat rna, Masp2 rna, Tbrg4 rna, Vamp2 rna, Sdf2l1 rna, Alg9 rna, Cth rna, Parvg rna, Tssk5 rna, Sh3rf1 rna, Zranb2 rna, Sec24c rna, Recql5 rna, Psmd6 rna, Parl rna, Rsl24d1 rna, Rnf5 rna, Mdn1 rna, Rab4b rna, Rexo1 rna, Thumpd3 rna, Atp13a2 rna, Pou2af1 rna, Timm23 rna, Chd3 rna, Tmbim6 rna, Ifrd2 rna, Srsf5 rna, Gnas rna, Smg5 rna, Hnrnpab rna, Mal rna, Pex19 rna, Srpr rna, Rnf4 rna, Olfr1163 rna, Traf2 rna, Bap1 rna, Aspa rna, Shisa5 rna, Acaca rna, Ddx50 rna, Olfr684 rna, Rbx1 rna, Coq6 rna, Dtnb rna, Eif4g1 rna, Morc2a rna, Opn5 rna, Anapc2 rna, Lrrc33 rna, Rabggtb rna, Pdia6 rna, Tcf3 rna, Glt8d1 rna, Wdr61 rna, Inhbb rna, Adnp2 rna, Ilf3 rna, Ubp1 rna, Ranbp3 rna, R3hdm1 rna, Mcm7 rna, Xrn2 rna, Hiat1 rna, Mcm4 rna, Pa2g4 rna, P2rx4 rna, Dand5 rna, Slc29a1 rna, Elovl1 rna, Ccna2 rna, Rbm38 rna, Dtymk rna, Appbp2 rna, ORF61 rna, Mef2d rna, Mkrn1 rna, Tkt rna, Ddx49 rna, Dgkz rna, Amy1 rna, Nat10 rna, Ankzf1 rna, Cabin1 rna, Ptp4a2 rna, Lactb2 rna, Pml rna, Imp3 rna, Polr2d rna, Bst2 rna, Emd rna, 2010204K13Rik rna, D4Wsu53e rna, Lrrc71 rna, Rcl1 rna, Arhgap23 rna, Ahcy rna, Bhlhe40 rna, Cyb5r1 rna, Bag3 rna, Ivns1abp rna, Lphn1 rna, Ak2 rna, Spcs3 rna, Tug1 rna, Nedd8 rna, B4galt1 rna, Pitpnm2 rna, 2410001C21Rik rna, Actc1 rna, Rasal1 rna, Rnf123 rna, TDPOZ1 rna, 1300001I01Rik rna, Xrcc6bp1 rna, Rer1 rna, Cyb5b rna, Pcnp rna, Stmn1 rna, Nup62 rna, Gna11 rna, Ncapd2 rna, Dpp7 rna, Vipas39 rna, Arfgap1 rna, Cd72 rna, Mll2 rna, Klhdc2 rna, Mll3 rna, Rmnd1 rna, 2810008D09Rik rna, Wdr77 rna, Slc35c2 rna, Tlk2 rna, Pdcd6 rna, Irf3 rna, Rgl2 rna, Rrnad1 rna, Clk1 rna, BC005624 rna, Zcchc17 rna, Fermt3 rna, Dync1li1 rna, Ing4 rna, Ace rna, Mettl22 rna, Tef rna, Dnaja3 rna, Pafah1b3 rna, Pdcd11 rna, Atp2a1 rna, Sall1 rna, Ctsa rna, Atg4d rna, Rbm6 rna, Slc25a12 rna, Psmb7 rna, Dctn2 rna, Ino80 rna, Chtop rna, Fbxl3 rna, Bmi1 rna, Csnk1d rna, Arl1 rna, Clcn4-2 rna, Tuba3a rna, Oxct1 rna, Trim25 rna, Tbc1d23 rna, Pnp rna, Mbtd1 rna, Trim11 rna, Akt3 rna, Kif1c rna, Prpsap1 rna, Smap2 rna, Larp1 rna, Olfr456 rna, Supt4h1 rna, Spata2 rna, Uhrf1bp1l rna, Sae1 rna). rna immunoprecipitation, B cell, spleen, PMID 23553835